# GRWD1
Organism: Homo sapiens
Identifier: Q9BQ67
Protein name: Glutamate-rich WD repeat-containing protein 1

Regulation collected from pathway and interaction resources:
MAP3K14 (Mitogen-activated protein kinase kinase kinase 14) acts on GRWD1 [PhosphoPoint, SPIKE; PMID 14743216, 17145710]
Binding partners, no direction known: CUL4B [HINT, SPIKE; PMID 17041588, 23238014, 30945288, 17145710]

Intercellular roles and location: intracellular